Pathway: L-threonine degradation via oxydo-reductase pathway
Organism: Yersinia pseudotuberculosis serotype IB (strain PB1/+)

Class: Amino-acid degradation

Sub-pathway: glycine from L-threonine
Step 1 of 2: L-threonine 3-dehydrogenase, gene tdh (YPTS_0059), UniProt B2JYP4, EC 1.1.1.103
  L-threonine + NAD(+) = (2S)-2-amino-3-oxobutanoate + NADH + H(+) [RHEA:13161]
  Cofactors: Zn(2+)
  Location: Cytoplasm
  Function: Catalyzes the NAD(+)-dependent oxidation of L-threonine to 2-amino-3-ketobutyrate.
  Evidence for the pathway: by sequence model
